Relations of Homo sapiens D-galactosamine 6-phosphate(1-) in HumanCyc, through Pathway Commons
Pathway Commons derived these pairs by rule from the database's reactions. Any PMIDs belong to those reactions, and may not test the pair.

D-galactosamine 6-phosphate(1-) is produced from N-acetyl-D-galactosamine 6-phosphate(2-).